E3 ubiquitin ligase: FBXL18 (F-box and leucine rich repeat protein 18)
Species: Homo sapiens
Database: UbiBrowser, known E3 ligase substrates
Description: E3 family: F-box

Substrates (1):
- FBXL7 (F-box and leucine rich repeat protein 7): F-box protein Fbxl18 mediates polyubiquitylation and proteasomal degradation of the pro-apoptotic SCF subunit Fbxl7.; PMID 25654763
